megf8 (ZFIN:ZDB-GENE-090730-1)
Organism: Danio rerio
Type: Gene Ontology causal activity model

Annotated activities:
- megf8 acts causally upstream of or within determination of left/right symmetry [mutant phenotype: PMID 19218456]
- megf8 acts causally upstream of or within cell migration involved in gastrulation [mutant phenotype: PMID 23063620]
- megf8 acts causally upstream of or within epiboly involved in gastrulation with mouth forming second [mutant phenotype: PMID 23063620]